conversion of succinate to propanoate

Organisms with evidence: Escherichia coli str. K-12 substr. MG1655, Fasciola hepatica, Propionibacterium freudenreichii subsp. shermanii, Chloroflexus aurantiacus, Metallosphaera sedula, Homo sapiens, Cereibacter sphaeroides
Source: MetaCyc

Identifier: PWY0-43
Synonyms: conversion of succinate to propionate
Pathway class: Succinate Degradation
Expected taxonomic range: Pseudomonadota

Reaction steps:
1. H+ + (R)-methylmalonyl-CoA => propanoyl-CoA + CO2 (EC 4.1.1.M5; RXN0-310)
   enzyme: methylmalonyl-CoA decarboxylase [Escherichia coli], encoded by scpB (b2919); located in cytosol
   follows step 3
2. propanoyl-CoA + succinate <=> propanoate + succinyl-CoA (EC 2.8.3.27; RXN0-268)
   enzyme: propionyl-CoA:succinate CoA transferase [Fasciola hepatica], encoded by ASCT (C6EUD4); located in mitochondrion
   enzyme: propionyl-CoA:succinate CoA transferase, gene not recorded (protein propanoyl-CoA:succinate CoA transferase)
   enzyme: propionyl-CoA:succinate CoA transferase [Escherichia coli], encoded by scpC (b2920); located in cytosol
3. succinyl-CoA <=> (R)-methylmalonyl-CoA (EC 5.4.99.2; METHYLMALONYL-COA-MUT-RXN)
   enzyme: methylmalonyl-CoA mutase [Propionibacterium freudenreichii], encoded by mutA (P11652) + mutB (P11653); cofactors: adenosylcobalamin
   enzyme: methylmalonyl-CoA mutase [Chloroflexus aurantiacus], encoded by Caur_2509 (A9WI24) + Caur_2508 (A9WI23)
   enzyme: methylmalonyl-CoA mutase [Metallosphaera sedula], encoded by Msed_0638 (A4YEG1) + Msed_2055 (A4YIE3); cofactors: adenosylcobalamin
   enzyme: methylmalonyl-CoA mutase [Homo sapiens], encoded by MUT (P22033); cofactors: adenosylcobalamin; located in mitochondrion
   enzyme: methylmalonyl-CoA mutase [Cereibacter sphaeroides], encoded by mcmA (RHOS4_07790)
   enzyme: methylmalonyl-CoA mutase, gene not recorded (protein methylmalonyl-CoA mutase subunit); cofactors: adenosylcobalamin
   enzyme: methylmalonyl-CoA mutase, gene not recorded
   enzyme: methylmalonyl-CoA mutase [Escherichia coli], encoded by scpA (b2917); cofactors: adenosylcobalamin; inhibited by Mn2+, Zn2+; located in cytosol

Genes (12): scpB, ASCT, scpC, mutA, mutB, Caur_2509, Caur_2508, Msed_0638, Msed_2055, MUT, mcmA, scpA
